Pathway: Autophagy - other - Homo sapiens (human)
KEGG pathway hsa04136
Organism: Homo sapiens (human) (Eukaryotes > Animals > Mammals > Primates)
Class: Cellular Processes > Transport and catabolism

Autophagy is a degradative pathway for the removal of cytoplasmic materials in eukaryotic cells, and is characterized by the formation of a double-membrane structure called the autophagosome, either in a housekeeping capacity or during stress and senescence. The process of autophagy could be divided into several stages: induction, vesicle nucleation, elongation and closure, and fusion and digestion. Most essential autophagic machineries are conserved throughout eukaryotes (see map04140 for animals and map04138 for fungi). This map is for other eukaryotes including plants and protists, where autophagy related genes (ATGs) play similar roles in the life cycle. However, autophagy has been relatively less studied in lower eukaryotes.

Interactions and regulation:
  RPTOR binds MTOR.
  MTOR binds MLST8.
  The complex of RPTOR + MTOR + MLST8 inhibits the complex of ULK2 + ATG13 + ATG101 by phosphorylation.
  The complex of RPTOR + MTOR + MLST8 activates IGBP1.
  IGBP1 activates PPP2CA/PPP2CB.
  PPP2CA/PPP2CB inhibits the complex of ULK2 + ATG13 + ATG101 by dephosphorylation.
  ULK2 activates ATG13.
  ATG13 binds ATG101.
  PIK3C3 activates 1-Phosphatidyl-D-myo-inositol by phosphorylation.
  ATG10 activates ATG12.
  ATG5 binds ATG12.
  ATG16L1 binds the complex of ATG12 + ATG5.
  The complex of ATG16L1 + ATG12 + ATG5 indirectly activates GABARAP/GABARAPL2/GABARAPL1.
  The complex of ATG16L1 + ATG12 + ATG5 activates ATG3.
  ATG3 activates GABARAP/GABARAPL2/GABARAPL1.
  ATG4A group (ATG4A, ATG4B, ATG4C, ATG4D) activates GABARAP/GABARAPL2/GABARAPL1.
  ATG4A group inhibits the complex of GABARAP/GABARAPL2/GABARAPL1 + Phosphatidylethanolamine.
  ATG7 activates ATG12 and GABARAP/GABARAPL2/GABARAPL1.

Genes:
  ATG7 (10533): autophagy related 7 [K08337]
  GABARAP (11337): GABA type A receptor-associated protein [K08341]
  GABARAPL2 (11345): GABA type A receptor associated protein like 2 [K08341]
  ATG4A (115201): autophagy related 4A cysteine peptidase [K08342; EC 3.4.22.-]
  ATG2A (23130): autophagy related 2A [K17906]
  ATG4B (23192): autophagy related 4B cysteine peptidase [K08342; EC 3.4.22.-]
  GABARAPL1 (23710): GABA type A receptor associated protein like 1 [K08341]
  MTOR (2475): mechanistic target of rapamycin kinase [K07203; EC 2.7.11.1]
  WIPI2 (26100): WD repeat domain, phosphoinositide interacting 2 [K17908]
  ATG9B (285973): autophagy related 9B [K17907]
  PIK3R4 (30849): phosphoinositide-3-kinase regulatory subunit 4 [K08333; EC 2.7.11.1]
  IGBP1 (3476): immunoglobulin binding protein 1 [K17606]
  BECN2 (441925): beclin 2 [K08334]
  PIK3C3 (5289): phosphatidylinositol 3-kinase catalytic subunit type 3 [K00914; EC 2.7.1.137]
  ATG16L1 (55054): autophagy related 16 like 1 [K17890]
  WIPI1 (55062): WD repeat domain, phosphoinositide interacting 1 [K17908]
  ATG2B (55102): autophagy related 2B [K17906]
  PPP2CA (5515): protein phosphatase 2 catalytic subunit alpha [K04382; EC 3.1.3.16]
  PPP2CB (5516): protein phosphatase 2 catalytic subunit beta [K04382; EC 3.1.3.16]
  RPTOR (57521): regulatory associated protein of MTOR complex 1 [K07204]
  ATG101 (60673): autophagy related 101 [K19730]
  MLST8 (64223): MTOR associated protein MLST8 [K08266]
  ATG3 (64422): autophagy related 3 [K08343]
  ATG9A (79065): autophagy related 9A [K17907]
  ATG10 (83734): autophagy related 10 [K17888]
  ATG4C (84938): autophagy related 4C cysteine peptidase [K08342; EC 3.4.22.-]
  ATG4D (84971): autophagy related 4D cysteine peptidase [K08342; EC 3.4.22.-]
  BECN1 (8678): beclin 1 [K08334]
  ATG12 (9140): autophagy related 12 [K08336]
  ATG5 (9474): autophagy related 5 [K08339]
  ULK2 (9706): unc-51 like autophagy activating kinase 2 [K08269; EC 2.7.11.1]
  ATG13 (9776): autophagy related 13 [K08331]

Compounds on the reference map, across all species:
Phosphatidylethanolamine; 1-Phosphatidyl-D-myo-inositol; 1-Phosphatidyl-1D-myo-inositol 3-phosphate

References:
  Duszenko M et al. Autophagy in protists. Autophagy 7:127-58 (2011) doi:10.4161/auto.7.2.13310
  Avin-Wittenberg T et al. Variations on a theme: plant autophagy in comparison to yeast and mammals. Protoplasma 249:285-99 (2012) doi:10.1007/s00709-011-0296-z
  Liu Y and Bassham DC. Autophagy: pathways for self-eating in plant cells. Annu Rev Plant Biol 63:215-37 (2012) doi:10.1146/annurev-arplant-042811-105441
  Yoshimoto K. Beginning to understand autophagy, an intracellular self-degradation system in plants. Plant Cell Physiol 53:1355-65 (2012) doi:10.1093/pcp/pcs099
  Li F et al. AUTOPHAGY-RELATED11 plays a critical role in general autophagy- and senescence-induced mitophagy in Arabidopsis. Plant Cell 26:788-807 (2014) doi:10.1105/tpc.113.120014
  Michaeli S et al. Autophagy in Plants--What's New on the Menu? Trends Plant Sci 21:134-44 (2016) doi:10.1016/j.tplants.2015.10.008
  Yang X and Bassham DC. New Insight into the Mechanism and Function of Autophagy in Plant Cells. Int Rev Cell Mol Biol 320:1-40 (2015) doi:10.1016/bs.ircmb.2015.07.005
